Organism: Homo sapiens

Regulation collected from pathway and interaction resources:
1. ATM (Serine-protein kinase ATM) acts on [this gene product] [NetworKIN, PhosphoSite, REACH, SPIKE, Sparser; PMID 17570479, 30194346, 35083279, 17478428, 17525332]
2. FUS (RNA-binding protein FUS) activates [this gene product] [HINT, IntAct, SIGNOR; PMID 27460707, 27731383, 35271311]
3. MAP3K3 (Mitogen-activated protein kinase kinase kinase 3) acts on [this gene product] [PhosphoPoint, SPIKE; PMID 14743216, 17145710]
4. ATR (Serine/threonine-protein kinase ATR) acts on [this gene product] [SPIKE; PMID 17478428]
5. CHEK1 (Serine/threonine-protein kinase Chk1) acts on [this gene product] [HPRD, PhosphoSite, iPTMnet, phosphoELM; PMID 20962082]
6. Signalling regulators without a cited paper, each activates [this gene product]: CLK2, PRKACA [PhosphoNetworks, Wang]
7. AR (Androgen receptor) regulates transcription of [this gene product] [HTRIdb; PMID 20610535]
8. hsa-miR-155-5p targets the mRNA of [this gene product] [miRTarBase, miRecords; PMID 17881434]
9. hsa-miR-200b-3p targets the mRNA of [this gene product] [miRTarBase; PMID 19849700]
10. Phosphorylation at Ser4 by CHEK1 [HPRD, PhosphoSite]
11. Phosphorylation at Thr150 by CHEK1 [PhosphoSite]
12. Phosphorylation at Ser195 by CHEK1 [HPRD, PhosphoSite, phosphoELM]
13. Phosphorylation at Ser208 by ATM [KEA, PhosphoSite, REACH, Sparser; PMID 17570479, 30194346, 35083279]
14. Binding partners, no direction known: DISC1 [IntAct, SPIKE; PMID 17043677, 31413325, 17145710]; GFI1B [HPRD, SPIKE; PMID 16713569]; HNRNPK [HPRD, HuRI, IntAct, SPIKE; PMID 16189514, 25416956, 32296183, 16713569]; [this gene product] [HuRI, IntAct; PMID 25416956, 32296183]; NONO [SPIKE; PMID 11525732]; PCBP1 [HPRD, SPIKE; PMID 16713569]; RASD1 [HuRI, IntAct; PMID 25416956, 32296183]; TTF2 [HPRD, SPIKE; PMID 12927788, 16713569]

Intercellular roles and location: intracellular

Target: MATR3
Identifier: P43243
Protein name: Matrin-3